Pathway: N-acetylneuraminate degradation
Organism: Listeria welshimeri serovar 6b (strain ATCC 35897 / DSM 20650 / CCUG 15529 / CIP 8149 / NCTC 11857 / SLCC 5334 / V8)

Class: Amino-sugar metabolism

Sub-pathway: D-fructose 6-phosphate from N-acetylneuraminate
Step 3 of 5: N-acetylmannosamine-6-phosphate 2-epimerase, gene nanE (lwe2738), UniProt A0AMC4, EC 5.1.3.9
  an N-acyl-D-mannosamine 6-phosphate => an N-acyl-D-glucosamine 6-phosphate [RHEA:23932]
  aldehydo-N-acetyl-D-mannosamine 6-phosphate => N-acetyl-D-glucosamine 6-phosphate [RHEA:25257]
  Evidence for the pathway: by sequence model
Step 5 of 5: Glucosamine-6-phosphate deaminase, gene nagB (lwe0939), UniProt A0AH75, EC 3.5.99.6
  alpha-D-glucosamine 6-phosphate + H2O = beta-D-fructose 6-phosphate + NH4(+) [RHEA:12172]
  Evidence for the pathway: by sequence model
